Pathway figure: PPI and miRNA-gene regulatory networks
Paper: MicroRNA-671-3p inhibits the development of breast cancer: A study based on in vitro experiments, in-house quantitative polymerase chain reaction and bioinformatics analysis. Dan-Dan Xiong, et al. Int J Oncol. 2018 Jun;52(6):1801-1814. PMC5919715, Figure 8
Possible Homo sapiens genes, matched automatically to the figure's text: FRAT2, CCND1, CCND2, WNT5A, WNT3A, PLCB3, FZD4, PPP3R2, SFRP1, PRICKLE2, WNT7B, VANGL1, FZD5

Caption: PPI and miRNA-gene regulatory networks. (A) PPI network of 13 miR-671-3p target genes involved in the Wnt signaling pathway. (B) miRNA-gene regulatory network based on 13 miR-671-3p-gene pairs. miR, microRNA; PPI, protein-protein interaction.
